Complex: Rhino-Deadlock-Cutoff complex
Organism: Drosophila melanogaster
Complex Portal accession: CPX-3213
Also called: RDC complex

Binds to dual-strand-cluster chromatin, probably via the H3K9me3-binding activity of Rhi, and licenses transcription of dual-strand PIWI interacting RNA (piRNA) source loci. piRNAs are a germline-specific class of small noncoding RNAs that protect the genome of animal germ cells from the action of transposable elements by silencing these via Piwi-piRNA complex formation. Rhi binding brings the putative termination cofactor Cuff in close proximity to the nascent piRNA precursor transcript which it appears to protect from degradation.

Gene Ontology: piRNA metabolic process (GO:0034587); piRNA binding (GO:0034584); piRNA dual-strand cluster binding (GO:1990472); Rhino-Deadlock-Cutoff Complex (GO:1990469); nucleosomal DNA binding (GO:0031492)

Components:
rhi (Chromo domain-containing protein rhino, UniProt Q7JXA8)
cuff (Protein cutoff, UniProt Q9V629)
del (Protein deadlock, UniProt Q9VIF5)

Evidence: biological system reconstruction evidence based on inference from background scientific knowledge used in manual assertion (ECO:0005547)
References: PMID 24906143, PMID 24906153